Paired mesoderm homeobox protein 2B (gene PHOX2B, UniProt Q99453, HMDBP08158, locus 4p12); also called NBPhox, Neuroblastoma Phox, PHOX2B homeodomain protein, Paired-like homeobox 2B

Organism: Homo sapiens
Location: Nucleus
General function: Involved in sequence-specific DNA binding transcription factor activity
Specific function: Involved in the development of several major noradrenergic neuron populations, including the locus coeruleus. Transcription factor which could determine a neurotransmitter phenotype in vertebrates. Enhances second-messenger-mediated activation of the dopamine beta-hydrolase and c-fos promoters, and of several enhancers including cAMP-response element and serum- response element
Domains: Homeobox (PF00046)

Associated metabolites
Cyclic AMP

Gene Ontology
Component: nucleus; intracellular membrane-bounded organelle; membrane-bounded organelle; organelle
Function: sequence-specific dna binding; sequence-specific dna binding transcription factor activity; transcription regulator activity; binding; nucleic acid binding; dna binding
Process: regulation of transcription; regulation of gene expression; regulation of macromolecule metabolic process; regulation of metabolic process; regulation of biological process; biological regulation; regulation of transcription, dna-dependent

References
PMID 15489334, PMID 14566559, PMID 9039501, PMID 11034547, PMID 10395798, PMID 12640453, PMID 15024693, PMID 15657873, PMID 16691592